Complex: Tim23 subcomplex (Hspa9, Timm17A, Timm23, Timm44), mitochondrial
Organism: Rattus norvegicus
Source: CORUM 5.0

Subunits:
1. Hspa9
2. Timm17a
3. Timm23
4. Timm44